Candidate Mus musculus genes, from OCR of the figure and alias matching: Serpinb2, ti, Cp

Caption: NMII knockdown cells show altered gene expression. (A) Down-regulation of mRNA of NMHC IIA and IIB in NMIIA and NMIIB siRNA–treated primary tumorigenic cells. (B) Unsupervised hierarchical clustering and heatmap analysis of the genes differentially expressed in cells treated with NS, IIA, or IIB siRNA. Gene expression is color-coded as Min (down-regulation) to Max (up-regulation). (C) IPA analysis of gene expression data. Connectivity of differentially expressed genes in the important signaling pathways in the IIA siRNA group or (D) the IIB siRNA group shown according to gene expression levels (≥1.33-fold change for IIA siRNA and ≥1.41-fold change for IIB siRNA; P < 0.05). Genes in the top networks (Network-1) were allowed to grow our pathway with the direct and indirect relationship from the IPA knowledge base. (E) Quantification of Gsc and Serpinb2 expression in NS, IIB, or Nesprin2 siRNA–treated cells using RT-PCR analysis, considering the relative intensity in a NS siRNA–treated sample as “100” (refer to Supplemental Figure S6 for a representative image). (F) Quantitative real-time PCR of CTGF expression in NS, IIA, or IIB siRNA–treated primary cells. n = 3; ***, P < 0.001 NS vs. NMIIA or NMIIB siRNA.
Paper: Nonmuscle myosin IIA and IIB differentially modulate migration and alter gene expression in primary mouse tumorigenic cells. Debdatta Halder, et al. Mol Biol Cell. 2019 Jun 1;30(12):1463-1476. PMC6724700, F5
Pathway figure: NMII knockdown cells show altered gene expression
